Cxcl9 (MGI:MGI:1352449)
Organism: Mus musculus
Type: Gene Ontology causal activity model

Annotated activities:
- Cxcl9 acts causally upstream of or within positive regulation of myoblast fusion [PMID 23844157]
- Cxcl9 acts causally upstream of or within response to bacterium [PMID 23012479]
- Cxcl9 acts causally upstream of or within positive regulation of myoblast differentiation [PMID 23844157]
- Cxcl9 acts causally upstream of or within defense response to virus [PMID 17277142]
Other statements:
- Cxcl9 (located in external side of plasma membrane (part of spleen; part of T cell)) [PMID 19008373]
- Cxcl9 (located in extracellular region) [PMID 17277142]